MNXR159343: Lysophosphatidylcholine hydrolase (16:1(9Z))

Reaction: 1-16:1(9Z)-2-lysophosphatidylcholine (MNXM1091650) + H2O (WATER) = (9Z)-hexadecenoate (MNXM1107900) + sn-glycerol 3-phosphocholine (MNXM1369256)
Not balanced or not checked.

The same reaction in each source database:
- BiGG LPCH1619Z_sn1_c (Lysophosphatidylcholine hydrolase (16:1(9Z))): Sn-Glycero-3-phosphocholine + H+ + Hexadecenoate (n-C16:1) = H2O H2O + 1-16:1(9Z)-2-lysophosphatidylcholine
